Organism: Bos taurus
Type: enzyme
General function: Inorganic ion transport and metabolism
Specific function: Associates with KCNQ2 or KCNQ5 to form a potassium channel with essentially identical properties to the channel underlying the native M-current, a slowly activating and deactivating potassium conductance which plays a critical role in determining the subthreshold electrical excitability of neurons as well as the responsiveness to synaptic inputs. Therefore, it is important in the regulation of neuronal excitability.

Associated metabolites
Potassium

Pathways
Ion Channels and Their Functional Role in Vascular Endothelium (SMP0108207); Muscle/Heart Contraction (SMP0119378)

Protein: Potassium voltage-gated channel subfamily KQT member 3 (gene KCNQ3, UniProt P58126, BMDBP02629)